Pathway: L-isoleucine biosynthesis
Organism: Shewanella baltica (strain OS223)

Class: Amino-acid biosynthesis

Sub-pathway: L-isoleucine from 2-oxobutanoate
Step 3 of 4: Dihydroxy-acid dehydratase, gene ilvD (Sbal223_3932), UniProt B8E8A9, EC 4.2.1.9
  (2R)-2,3-dihydroxy-3-methylbutanoate => 3-methyl-2-oxobutanoate + H2O [RHEA:24809]
  (2R,3R)-2,3-dihydroxy-3-methylpentanoate => (S)-3-methyl-2-oxopentanoate + H2O [RHEA:27694]
  Cofactors: [2Fe-2S] cluster, Mg(2+)
  Evidence for the pathway: by sequence model
